EC 6.1.1.10: methionine-tRNA ligase (BRENDA) (part 3 of 7)
Reaction: ATP + L-methionine + tRNAMet = AMP + diphosphate + L-methionyl-tRNAMet
Names used in Escherichia coli: Methionine translase [Deniziak 2001, Crepin 2002, Lee 2001a, Lee 2001b, Kim 1998, Jo 1999, Mechulam 1999, Serre 2001, Crepin 2003, Kiick 2000]; Methionine--tRNA ligase [Deniziak 2001, Crepin 2002, Lee 2001a, Lee 2001b, Kim 1998, Jo 1999, Mechulam 1999, Serre 2001, Crepin 2003, Kiick 2000]; Methionyl tRNA synthetase [Deniziak 2001, Crepin 2002, Lee 2001a, Lee 2001b, Kim 1998, Jo 1999, Mechulam 1999, Serre 2001, Crepin 2003, Kiick 2000]; Methionyl-transfer ribonucleate synthetase [Deniziak 2001, Crepin 2002, Lee 2001a, Lee 2001b, Kim 1998, Jo 1999, Mechulam 1999, Serre 2001, Crepin 2003, Kiick 2000]; Methionyl-transfer ribonucleic acid synthetase [Deniziak 2001, Crepin 2002, Lee 2001a, Lee 2001b, Kim 1998, Jo 1999, Mechulam 1999, Serre 2001, Crepin 2003, Kiick 2000]; Methionyl-transfer RNA synthetase [Deniziak 2001, Crepin 2002, Lee 2001a, Lee 2001b, Kim 1998, Jo 1999, Mechulam 1999, Serre 2001, Crepin 2003, Kiick 2000]; MetRS [Deniziak 2001, Crepin 2002, Lee 2001a, Lee 2001b, Kim 1998, Jo 1999, Mechulam 1999, Serre 2001, Crepin 2003, Kiick 2000, Yoo 2007, Kim 2006, Link 2006, Ghosh 2007, Green 2009, Critchley 2009, Schmitt 2009, Casina 2011, Ngo 2013]; Synthetase, methionyl-transfer ribonucleate [Deniziak 2001, Crepin 2002, Lee 2001a, Lee 2001b, Kim 1998, Jo 1999, Mechulam 1999, Serre 2001, Crepin 2003, Kiick 2000]; methionyl-tRNA synthetase [Yoo 2007, Kim 2006, Ghosh 2007, Green 2009, Critchley 2009, Schmitt 2009, Jones 2011, Ngo 2013, Lee 2014]; the enzyme is a class I aminoacyl-tRNA synthetase [Casina 2011]; MRS [Jones 2011, Lee 2014]

Protein in Homo sapiens: studied in [Jakubowski 1993, Kaminska 2001, Ko 2000, Green 2009, Critchley 2009, Kwon 2011, Kim 2017, Bharathkumar 2015]; MARS1 (P56192) (class I enzyme) [Spencer 2004]; MARS1 (P56192) [van Meel 2013]
Reaction and mechanism in Homo sapiens: ATP + L-methionine + tRNAMet = AMP + diphosphate + L-methionyl-tRNAMet (mechanism, catalytic domain is formed by amino acid residues A215-K823) [Kaminska 2001]; ATP + L-methionine + tRNAMet = AMP + diphosphate + L-methionyl-tRNAMet (two-step reaction process via anenzyme-L-Met-AMP intermediate) [Spencer 2004]
Natural substrates and products in Homo sapiens: ATP + L-methionine + tRNAMet <=> AMP + diphosphate + L-methionyl-tRNAMet [Kaminska 2001, Spencer 2004]; ATP + L-methionine + tRNAMet -> AMP + diphosphate + L-methionyl-tRNAMet (the nucleolar located enzyme is related to rRNA synthesis, the cytoplasmic enzyme is involved in protein biosynthesis) [Ko 2000]; ATP + L-methionine + tRNAMet -> AMP + diphosphate + L-methionyl-tRNAMet [Green 2009, Critchley 2009, van Meel 2013, Kwon 2011, Kim 2017, Bharathkumar 2015]
Substrates and products in Homo sapiens: ATP + L-methionine + tRNAMet -> AMP + diphosphate + L-methionyl-tRNAMet [Jakubowski 1993, Ko 2000]; homocysteine thiolactone is formed as a product of an error-editing reaction, which prevents incorporation of homocysteine into tRNA and protein (not enzyme from temperature-sensitive mutant of CHO-cells, at non-permissive temperature) [Jakubowski 1993]; ATP + L-methionine + tRNAMet <=> AMP + diphosphate + L-methionyl-tRNAMet (the C-terminal ancillary RNA-binding domain is important for activity and has dual function provided by 2 structural motifs: 1. the helix-turn-helix HTH motif, which confers rate-limiting dissociation of the aminoaclyted tRNA from the enzyme, and 2. the KGKKKK lysine-rich cluster LRC, which is probably involved in accelerating the association step of deacylated tRNA) [Kaminska 2001]; ATP + L-methionine + tRNAMet <=> AMP + diphosphate + L-methionyl-tRNAMet (human mitochondrial wild-type and mutant mtRNAs: T5048 deletion, and T5052C or T5012A point mutations, initiator tRNA from Escherichia coli, tRNAMet from Bos taurus) [Spencer 2004]; the enzyme performs ATP/diphosphate exchange in absence of substrates [Spencer 2004]
Cofactors in Homo sapiens: ATP [Kaminska 2001, Ko 2000, Spencer 2004, Green 2009, Critchley 2009, van Meel 2013, Kwon 2011, Kim 2017, Bharathkumar 2015]
Metals and ions in Homo sapiens: Mg2+ [Kaminska 2001, Spencer 2004]; KCl (stimulates) [Spencer 2004]
Activators (+) in Homo sapiens: elongation factor EF-1alpha (activates, assists in dissociation of Met-tRNAMet from the enzyme, the aminoacylated tRNA is transfered from to the enzyme to the elongation factor) [Kaminska 2001]; polymerase I (required by the nucleolar located enzyme) [Ko 2000]; rRNA (required by the nucleolar located enzyme) [Ko 2000]; bovine serum albumin has no effect on the enzyme [Spencer 2004]; spermine (slight stimulation, additionally spermine increases the enzyme activity by stabilizing conformation of negatively charged DNA) [Spencer 2004]
Inhibitors (-) in Homo sapiens: actinomycin D (inhibits the nucleolar located enzyme due to dependence on polymerase I) [Ko 2000]; alpha-Amanitin (inhibits the nucleolar located enzyme due to dependence on polymerase I) [Ko 2000]; cisplatin (inhibits the nucleolar located enzyme due to dependence on polymerase I) [Ko 2000]; RNase (inhibits the nucleolar located enzyme due to dependence on rRNA) [Ko 2000]; REP8839 [Green 2009]; REP3123 [Critchley 2009]; 2-(1H-indol-3-yl)-1,4-dihydro-2H-3,1-benzoxazine [Bharathkumar 2015]; 2-(1H-indol-3-yl)-5-(4-methoxyphenyl)-1-oxa-3-azaspiro[5.5]undecane [Bharathkumar 2015]; 2-(2,3-dihydroquinolin-2-yl)phenol [Bharathkumar 2015]; 2-(2,4-dichlorophenyl)-6-methylquinoline [Bharathkumar 2015]; 2-(2,4-dichlorophenyl)quinoline [Bharathkumar 2015]; 2-(2,6-difluorophenyl)-5-(4-methoxyphenyl)-1-oxa-3-azaspiro[5.5]undecane [Bharathkumar 2015]; 2-(2-bromophenyl)-6-methyl-2,3-dihydroquinoline [Bharathkumar 2015]; 2-(2-butyl-4-chloro-1-(4-nitrobenzyl)-1H-imidazol-5-yl)-2,4-dihydro-1Hbenzo[d][1,3]oxazine [Bharathkumar 2015]; 2-(2-butyl-4-chloro-1-(4-phenoxybenzyl)-1H-imidazol-5-yl)-5-(4-methoxyphenyl)-1-oxa-3-azaspiro[5.5]undecane [Bharathkumar 2015]; 2-(2-butyl-4-chloro-1H-imidazol-5-yl)-1,4-dihydro-2H-3,1-benzoxazine [Bharathkumar 2015]; 2-(2-butyl-4-chloro-1H-imidazol-5-yl)-5-(4-methoxyphenyl)-1-oxa-3-azaspiro[5.5]undecane [Bharathkumar 2015]; 2-(4-bromophenyl)-5-(4-methoxyphenyl)-1-oxa-3-azaspiro[5.5]undecane [Bharathkumar 2015]; 3-(1,4-dihydro-2H-3,1-benzoxazin-2-yl)-4H-1-benzopyran-4-one [Bharathkumar 2015]; 3-(5-(4-methoxyphenyl)-1-oxa-3-azaspiro[5.5]undecan-2-yl)-4H-chromen-4-one [Bharathkumar 2015]; 3-(6-chloro-1,4-dihydro-2H-3,1-benzoxazin-2-yl)-4H-1-benzopyran-4-one [Bharathkumar 2015]; 3-(6-methyl-1,4-dihydro-2H-3,1-benzoxazin-2-yl)-4H-1-benzopyran-4-one [Bharathkumar 2015]; 4'-((2-butyl-4-chloro-5-(5-(4-methoxyphenyl)-1-oxa-3-azaspiro[5.5]undecan-2-yl)-1H-imidazol-1-yl)methyl)-[1,1'-biphenyl]-2-carbonitrile [Bharathkumar 2015]; 4'-[(3-[5-[4-(hydroxymethyl)phenyl]-1-oxa-3-azaspiro[5.5]undecan-2-yl]-2,3-dihydro-1H-indol-1-yl)methyl][1,1'-biphenyl]-2-carbonitrile [Bharathkumar 2015]; 4'-[[3-(1,4-dihydro-2H-3,1-benzoxazin-2-yl)-1H-indol-1-yl]methyl][1,1'-biphenyl]-2-carbonitrile [Bharathkumar 2015]; 4-(1,4-dihydro-2H-3,1-benzoxazin-2-yl)phenol [Bharathkumar 2015]; 4-(5-(4-methoxyphenyl)-1-oxa-3-azaspiro[5.5]undecan-2-yl)-N,Ndimethylaniline [Bharathkumar 2015]; 4-(6-chloroquinolin-2-yl)aniline [Bharathkumar 2015]; 4-(7-chloro-1,4-dihydro-2H-3,1-benzoxazin-2-yl)phenol [Bharathkumar 2015]
Inhibitors (-) in Homo sapiens: 5-(4-methoxyphenyl)-2-(2-methyl-1H-indol-3-yl)-1-oxa-3-azaspiro[5.5]undecane [Bharathkumar 2015]; 5-(4-methoxyphenyl)-2-(2-phenyl-1H-indol-3-yl)-1-oxa-3-azaspiro[5.5]undecane [Bharathkumar 2015]; 6-chloro-2-(1H-indol-3-yl)-1,4-dihydro-2H-3,1-benzoxazine [Bharathkumar 2015]; 6-chloro-2-(2-phenyl-1H-indol-3-yl)-1,4-dihydro-2H-3,1-benzoxazine [Bharathkumar 2015]; 6-methyl-2-(2-methyl-1H-indol-3-yl)-1,4-dihydro-2H-3,1-benzoxazine [Bharathkumar 2015]; 6-methyl-2-(2-phenyl-1H-indol-3-yl)-1,4-dihydro-2H-3,1-benzoxazine [Bharathkumar 2015]
Ki in Homo sapiens: 0.00001 mM for REP8839 (hmMetRS) [Green 2009]; 0.02 mM for REP8839 (hcMetRS, larger than 0.020) [Green 2009]; 0.000028 mM for REP3123 (mitochondrial MetRS) [Critchley 2009]; 0.02 mM for REP3123 (cytoplasmic MetRS) [Critchley 2009]
KM in Homo sapiens: dissociation constants for wild-type and mutant enzymes [Kaminska 2001]; 0.0022 mM for tRNAMet (C-terminal extension, pH 7.5, 25°C) [Kaminska 2001]; 0.0033 mM for tRNAMet (mutant K863A, pH 7.5, 25°C) [Kaminska 2001]; 0.0035 mM for tRNAMet (wild-type enzyme, pH 7.5, 25°C) [Kaminska 2001]; 0.0039 mM for tRNAMet (wild-type enzyme in the multi-enzyme complex and mutant K866A, pH 7.5, 25°C) [Kaminska 2001]; 0.0057 mM for tRNAMet (mutant R857A, pH 7.5, 25°C) [Kaminska 2001]; 0.0163 mM for tRNAMet (mutant K880A, pH 7.5, 25°C) [Kaminska 2001]; 0.0172 mM for tRNAMet (mutant K860A, pH 7.5, 25°C) [Kaminska 2001]; 0.032 mM for tRNAMet (catalytic domain, pH 7.5, 25°C) [Kaminska 2001]; 0.00015 mM for tRNAMet (pH 8.2, 37°C, mitochondrial tRNAMet from Bos taurus, recombinant enzyme) [Spencer 2004]; 0.00016 mM for tRNAMet (pH 8.2, 37°C, human mitochondrial wild-type tRNAMet, recombinant enzyme) [Spencer 2004]; 0.0021 mM for tRNAMet (pH 8.2, 37°C, initiator tRNA from Escherichia coli, recombinant enzyme) [Spencer 2004]; 0.018 mM for L-methionine (pH 8.2, 37°C, recombinant enzyme) [Spencer 2004]; 0.085 mM for ATP (pH 8.2, 37°C, recombinant enzyme) [Spencer 2004]; 0.02 mM for L-methionine [Green 2009]; 0.085 mM for ATP [Green 2009]
kcat in Homo sapiens: 0.09 s-1 for tRNAMet (C-terminal extension, pH 7.5, 25°C) [Kaminska 2001]; 0.15 s-1 for tRNAMet (wild-type enzyme, pH 7.5, 25°C) [Kaminska 2001]; 0.22 s-1 for tRNAMet (mutant K863A, pH 7.5, 25°C) [Kaminska 2001]; 0.23 s-1 for tRNAMet (mutant K866A, pH 7.5, 25°C) [Kaminska 2001]; 0.46 s-1 for tRNAMet (wild-type enzyme in the multi-enzyme complex, pH 7.5, 25°C) [Kaminska 2001]; 0.47 s-1 for tRNAMet (mutant R857A, pH 7.5, 25°C) [Kaminska 2001]; 0.85 s-1 for tRNAMet (mutant K860A, pH 7.5, 25°C) [Kaminska 2001]; 1.03 s-1 for tRNAMet (mutant K880A, pH 7.5, 25°C) [Kaminska 2001]; 2.4 s-1 for tRNAMet (catalytic domain, pH 7.5, 25°C) [Kaminska 2001]; 6.08 s-1 for tRNAMet (mutant K880A, pH 7.5, 25°C) [Kaminska 2001]; 0.019 s-1 for tRNAMet (pH 8.2, 37°C, mitochondrial tRNAMet from Bos taurus, recombinant enzyme) [Spencer 2004]; 0.021 s-1 for tRNAMet (pH 8.2, 37°C, human mitochondrial wild-type tRNAMet, recombinant enzyme) [Spencer 2004]; 0.033 s-1 for ATP (pH 8.2, 37°C, recombinant enzyme) [Spencer 2004]; 0.41 s-1 for L-methionine (pH 8.2, 37°C, recombinant enzyme) [Spencer 2004]; 11 s-1 for tRNAMet (pH 8.2, 37°C, initiator tRNA from Escherichia coli, recombinant enzyme) [Spencer 2004]
Function in Homo sapiens: physiological function (the enzyme also provides a cytosolic anchoring site for aminoacyl-tRNA synthetase-interacting multifunctional protein-3 (AIMP3)/p18, a potent tumor suppressor that is translocated to the nucleus for DNA repair upon DNA damage which is released from the enzyme by UV irradiation-induced stress. The enzyme plays a role as a coregulator with eukaryotic initiation factor-2 subunit-alpha for general control nonrepressed-2-mediated translational inhibition and as a coupler of translational inhibition and DNA repair following DNA damage by releasing bound tumor suppressor AIMP3 for its nuclear translocation) [Kwon 2011]
Localisation in Homo sapiens: cytoplasm [Ko 2000, Critchley 2009, van Meel 2013]; no enzyme in quiescent cells [Ko 2000]; nucleolus (translocation from the cytoplasm is triggered by insulin, epidermal growth factor, translocation by a proliferation signal, the enzyme is part of the multi-aminoacyl-tRNA synthetase complex in the nucleolus) [Ko 2000]; mitochondrion (mtMetRS) [Spencer 2004]; cytoplasm (hcMetRS) [Green 2009]; mitochondrion (hmMetRS) [Green 2009]; mitochondrion [Critchley 2009]; cytosol [Kwon 2011]
Source tissue in Homo sapiens: HeLa cell [Jakubowski 1993, Ko 2000]; fibroblast (of foreskin) [Ko 2000]; Hep-G2 cell [Ko 2000]; lung (marginal expression) [Kim 2017]; non-small cell lung cancer cell (high expression) [Kim 2017]; A-549 cell [Bharathkumar 2015]; HCT-116 cell [Bharathkumar 2015]
Variants in Homo sapiens: K860A (site-directed mutagenesis, reduced activity) [Kaminska 2001]; K863A (site-directed mutagenesis, reduced activity) [Kaminska 2001]; K866A (site-directed mutagenesis, reduced activity) [Kaminska 2001]; K880A (site-directed mutagenesis, altered kinetics) [Kaminska 2001]; R857A (site-directed mutagenesis, reduced activity) [Kaminska 2001]; F370L (the mutant has 18% of wild type activity) [van Meel 2013]; I523T (the mutant has 16% of wild type activity) [van Meel 2013]; S662D (the mutation induces a conformational change in methionyl-tRNAsynthetase and significantly reduces its interaction with aminoacyl-tRNA synthetase-interacting multifunctional protein-3. This mutant possesses significantly reduced catalytic activity because of loss of tRNAMet binding, resulting in down-regulation of global translation) [Kwon 2011]
Subunits in Homo sapiens: monomer (1 * 67000, SDS-PAGE) [Spencer 2004]; domain structure, structure modeling based on crystal structures of Escherichia coli with PDB code 1QQR, overview, the enzyme contains the consensus motifs of class I aminoacyl-tRNA, but lacks the Zn2+ binding motif and the C-terminal dimerization region [Spencer 2004]; x * 100000, SDS-PAGE [van Meel 2013, Kim 2017]
Molecular weight in Homo sapiens: 67000 Da (gel filtration) [Spencer 2004]; 100000 Da (x * 100000, SDS-PAGE) [van Meel 2013]
pH optimum in Homo sapiens: 7.5 (assay at) [Kaminska 2001]; 7.8-8.2 [Spencer 2004]; 7.8 (tRNA aminoacylation assay) [Green 2009]
Temperature optimum in Homo sapiens: 25 °C (assay at) [Kaminska 2001]; 37 °C (assay at) [Spencer 2004]; 22 °C (tRNA aminoacylation assay at room temperature for 30 min for IC50 determinations) [Green 2009]; 30 °C (tRNA aminoacylation assay at 30°C for 1 to 7.5 min for initial rate determination) [Green 2009]
Stability in Homo sapiens: bovine serum albumin has no effect on the enzyme [Spencer 2004]
Cloning in Homo sapiens: expression of the wild-type, and exchange mutant enzymes in Escherichia coli BL21(DE3), cloning and expression of the catalytic domain, amino acid residues A215-K823, and the C-terminal extension in Escherichia coli BL21(DE3) [Kaminska 2001]; DNA sequence determination and analysis, expression in Escherichia coli BL21(DE3) of the wild-type enzyme as His-tagged enzyme [Ko 2000]; mature enzyme form, DNA and amino acid sequence determination and analysis, expression of His-tagged enzyme in Escherichia coli [Spencer 2004]; plasmid pcDNA3.1MRS, containing a gene encoding hcMetRS, and plasmid pcDNA3.1MRSce2, containing a gene encoding full-length hmMetRS, are used, genes are inserted into pET100/D-TOPO vectors [Green 2009]; expressed in HEK-293 cells [van Meel 2013]
Purification in Homo sapiens: recombinant wild-type enzyme, mutants and fragments from Escherichia coli [Kaminska 2001]; recombinant His-tagged mature enzyme form from Escherichia coli by ion exchange chromatography [Spencer 2004]; using Ni-nitrilotriacetic acid resin [Green 2009]
Application in Homo sapiens: medicine (REP8839 is a selective inhibitor of methionyl-tRNA synthetase with antibacterial activity against a variety of gram-positive organisms) [Green 2009]; medicine (REP3123 represents a promising narrow spectrum, new mode-of-action agent with an excellent microbiological profile that warrants its further evaluation as a novel drug) [Critchley 2009]; medicine (methionyl-tRNA synthetase overexpression is associated with poor clinical outcomes in non-small cell lung cancer) [Kim 2017]
Names used in Homo sapiens: Methionine translase [Kaminska 2001, Ko 2000]; Methionine--tRNA ligase [Kaminska 2001, Ko 2000]; Methionyl tRNA synthetase [Kaminska 2001, Ko 2000]; Methionyl-transfer ribonucleate synthetase [Kaminska 2001, Ko 2000]; Methionyl-transfer ribonucleic acid synthetase [Kaminska 2001, Ko 2000]; Methionyl-transfer RNA synthetase [Kaminska 2001, Ko 2000]; MetRS [Kaminska 2001, Ko 2000, Spencer 2004, Green 2009, Critchley 2009]; Synthetase, methionyl-transfer ribonucleate [Kaminska 2001, Ko 2000]; methionyl-tRNA synthetase [Spencer 2004, Green 2009, Critchley 2009, van Meel 2013, Kwon 2011, Kim 2017, Bharathkumar 2015]; hcMetRS [Green 2009]; hmMetRS [Green 2009]; MARS [van Meel 2013]; MRS [Kwon 2011, Kim 2017, Bharathkumar 2015]

Protein in Trypanosoma brucei: studied in [Shibata 2011]; Tb10.70.6470 (Q38C91) [Koh 2012, Huang 2016, Koh 2014]
Natural substrates and products in Trypanosoma brucei: ATP + L-methionine + tRNAMet -> AMP + diphosphate + L-methionyl-tRNAMet [Shibata 2011, Koh 2012, Huang 2016, Koh 2014]
Cofactors in Trypanosoma brucei: ATP [Shibata 2011, Koh 2012, Huang 2016, Koh 2014]
Metals and ions in Trypanosoma brucei: Mg2+ (required) [Shibata 2011]
Inhibitors (-) in Trypanosoma brucei: 2-([3-[(2,3-dichlorobenzyl)amino]propyl]amino)quinolin-4(1H)-one (77.9% inhibition at 50 nM) [Shibata 2011]; 2-([3-[(2,4-dichlorobenzyl)amino]propyl]amino)quinolin-4(1H)-one (87.1% inhibition at 50 nM) [Shibata 2011]; 2-([3-[(2,5-dichlorobenzyl)amino]propyl]amino)quinolin-4(1H)-one (93.1% inhibition at 50 nM) [Shibata 2011]; 2-([3-[(2,6-dichlorobenzyl)amino]propyl]amino)quinolin-4(1H)-one (51.3% inhibition at 50 nM) [Shibata 2011]; 2-([3-[(2-chlorobenzyl)amino]propyl]amino)quinolin-4(1H)-one (31.8% inhibition at 50 nM) [Shibata 2011]; 2-([3-[(3,4-dichlorobenzyl)amino]propyl]amino)quinolin-4(1H)-one (91.7% inhibition at 50 nM) [Shibata 2011]; 2-([3-[(3,5-dibromo-2-ethoxybenzyl)amino]propyl]amino)quinolin-4(1H)-one (98.2% inhibition at 50 nM) [Shibata 2011]; 2-([3-[(3,5-dibromo-2-methoxybenzyl)amino]propyl]amino)quinolin-4(1H)-one (95.0% inhibition at 50 nM) [Shibata 2011]; 2-([3-[(3,5-dibromobenzyl)amino]propyl]amino)quinolin-4(1H)-one (98.8% inhibition at 50 nM) [Shibata 2011]; 2-([3-[(3,5-dichlorobenzyl)amino]propyl]amino)quinolin-4(1H)-one (99.2% inhibition at 50 nM) [Shibata 2011]; 2-([3-[(3,5-difluorobenzyl)amino]propyl]amino)quinolin-4(1H)-one (45.8% inhibition at 50 nM) [Shibata 2011]; 2-([3-[(3,5-dimethoxybenzyl)amino]propyl]amino)quinolin-4(1H)-one (35.3% inhibition at 50 nM) [Shibata 2011]; 2-([3-[(3,5-dimethylbenzyl)amino]propyl]amino)quinolin-4(1H)-one (91.1% inhibition at 50 nM) [Shibata 2011]; 2-([3-[(3-bromobenzyl)amino]propyl]amino)quinolin-4(1H)-one (82.7% inhibition at 50 nM) [Shibata 2011]; 2-([3-[(3-chlorobenzyl)amino]propyl]amino)quinolin-4(1H)-one (97.3% inhibition at 50 nM) [Shibata 2011]; 2-([3-[(3-ethoxybenzyl)amino]propyl]amino)quinolin-4(1H)-one (19.1% inhibition at 50 nM) [Shibata 2011]; 2-([3-[(4-chlorobenzyl)amino]propyl]amino)quinolin-4(1H)-one (52.0% inhibition at 50 nM) [Shibata 2011]; 2-[(3-[[3,5-bis(trifluoromethyl)benzyl]amino]propyl)amino]quinolin-4(1H)-one (36.9% inhibition at 50 nM) [Shibata 2011]; 2-[(3-[[3-(trifluoromethoxy)benzyl]amino]propyl)amino]quinolin-4(1H)-one (56.5% inhibition at 50 nM) [Shibata 2011]; 2-[[3-(benzylamino)propyl]amino]quinolin-4(1H)-one (9.0% inhibition at 50 nM) [Shibata 2011]; 3-[([3-[(4-oxo-1,4-dihydroquinolin-2-yl)amino]propyl]amino)methyl]benzonitrile (20.2% inhibition at 50 nM) [Shibata 2011]; a homology model of the Trypanosoma brucei MetRS based on other MetRS structures is used to model binding of lead diaryl diamine compounds in the design and development of selective parasite MetRS inhibitors for treatment of African trypanosomiasis, overview [Shibata 2011]
Inhibitors (-) in Trypanosoma brucei: 2-([3-[(3,5-dibromo-2-ethoxybenzyl)amino]propyl]amino)quinolin-4(1H)-one [Koh 2012]; 2-([3-[(3,5-dibromo-2-methoxybenzyl)amino]propyl]amino)quinolin-4(1H)-one [Koh 2012]; 2-([3-[(3,5-dichlorobenzyl)amino]propyl]amino)-4a,8a-dihydroquinolin-4(1H)-one [Koh 2012]; 2-aminoquinolin-8-ol [Koh 2012]; 4-[4-[(1H-benzimidazol-2-ylmethyl)amino]-6-(2-chloro-4-methoxyphenoxy)pyrimidin-2-yl]piperazin-2-one [Koh 2012]; N-(1H-benzimidazol-2-yl)-N'-(3,5-dichlorobenzyl)propane-1,3-diamine [Koh 2012]; (1R,3S)-3-(5-chloro-1H-imidazo[4,5-b]pyridin-2-yl)-N-(3,5-dichlorobenzyl) cyclohexanamine [Huang 2016]; (R)-1-(5-chloro-1H-imidazo[4,5-b]pyridin-2-yl)-N-(3,5-dichlorobenzyl) piperidin-3-amine [Huang 2016]; (R)-1-(5-chloro-3H-imidazo[4,5-b]pyridin-2-yl)-N-(3,5-dichlorobenzyl) pyrrolidin-3-amine [Huang 2016]; (S)-1-(5-chloro-1H-imidazo[4,5-b]pyridin-2-yl)-N-(3,5-dichlorobenzyl) piperidin-3-amine [Huang 2016]; (S)-1-(5-chloro-1H-imidazo[4,5-b]pyridin-2-yl)-N-(3,5-dichlorophenyl) piperidine-3-carboxamide [Huang 2016]; (S)-1-(5-chloro-3H-imidazo[4,5-b]pyridin-2-yl)-N-(3,5-dichlorobenzyl) pyrrolidin-3-amine [Huang 2016]; (S)-3,5-dichloro-N-(1-(5-chloro-1H-imidazo[4,5-b]pyridin-2-yl)piperidin-3-yl)benzamide [Huang 2016]; (S)-5-chloro-2-(3-((3,5-dichlorobenzyl)oxy)piperidin-1-yl)-1H-imidazo[4,5-b]pyridine [Huang 2016]; 1-(3-(1H-benzo[d]imidazol-2-yl)piperidin-1-yl)-2-(3,5-dichlorophenyl) ethanone [Huang 2016]; 1-(3-(4-chloro-1H-benzo[d]imidazol-2-yl)piperidin-1-yl)-2-(3,5-dichlorophenyl) ethanone [Huang 2016]; 1-(3-(5,6-dichloro-1H-benzo[d]imidazol-2-yl)piperidin-1-yl)-2-(3,5-dichlorophenyl)ethanone [Huang 2016]; 1-(3-(5-chloro-1H-benzo[d]imidazol-2-yl) piperidin-1-yl)-2-(3,5-dichlorophenyl) ethanone [Huang 2016]; 1-(3-(5-chloro-1H-imidazo[4,5-b]pyridin-2-yl)piperidin-1-yl)-2-(3,5-dichlorophenyl)ethanone [Huang 2016]; 1-(3-(5-chloro-6-fluoro-1H-benzo[d]imidazol-2-yl)piperidin-1-yl)-2-(3,5-dichlorophenyl)ethanone [Huang 2016]; 1-(5-chloro-1H-imidazo[4,5-b]pyridin-2-yl)-N-(3,5-dichlorobenzyl)azepan-3-amine [Huang 2016]; 1-(5-chloro-1H-imidazo[4,5-b]pyridin-2-yl)-N-(3,5-dichlorobenzyl)azetidin-3-amine [Huang 2016]; 1-(5-chloro-1H-imidazo[4,5-b]pyridin-2-yl)-N-(3,5-dichlorobenzyl)piperidin-3-amine [Huang 2016]; 1-(5-chloro-1H-imidazo[4,5-b]pyridin-2-yl)-N-(3,5-dichlorobenzyl)piperidin-4-amine [Huang 2016]; 2-((5-chloro-1H-imidazo[4,5-b]pyridin-2-yl)thio)-N-(3,5-dichlorobenzyl) ethanamine [Huang 2016]; 2-(3,5-dichlorophenyl)-1-(3-(5-fluoro-1H-benzo[d]imidazol-2-yl)piperidin-1-yl)ethanone [Huang 2016]
Inhibitors (-) in Trypanosoma brucei: 3,5-dichloro-N-((1-(5-chloro-1H-imidazo[4,5-b]pyridin-2-yl)piperidin-3-yl)methyl)aniline [Huang 2016]; 3-(5-chloro-1H-benzo[d]imidazol-2-yl)-N-(3,5-dichlorobenzyl)cyclohexanamine [Huang 2016]; 3-(5-chloro-1H-imidazo[4,5-b]pyridin-2-yl)-N-(3,5-dichlorobenzyl) cyclohexanamine [Huang 2016]; 3-(5-chloro-3H-imidazo [4,5-b] pyridin-2-yl)-N-(3,5-dichlorobenzyl)propan-1-amine [Huang 2016]; 3-(6-chloro-1H-benzo[d]imidazol-2-yl)-N-(3,5-dichlorobenzyl) propan-1-amine [Huang 2016]; 5-chloro-2-(1-(3,5-dichlorophenethyl)piperidin-3-yl)-1H-imidazo[4,5-b]pyridine [Huang 2016]; N1-(1H-benzimidazol-2-yl)-N3-[(3,5-dichlorophenyl)methyl]propane-1,3-diamine [Huang 2016]; N1-(5-chloro-1H-imidazo[4,5-b]pyridin-2-yl)-N2-[(3,5-dichlorophenyl)methyl]-N1-methylethane-1,2-diamine [Huang 2016]; N1-(5-chloro-3H-imidazo[4,5-b]pyridin-2-yl)-N2-(3,5-dichlorobenzyl) ethane-1,2-diamine [Huang 2016]; N1-(6-chloro-1H-benzo[d]imidazol-2-yl)-N2-(3,5-dichlorobenzyl)ethane-1,2-diamine [Huang 2016]; [3-(1H-benzimidazol-2-yl)piperidin-1-yl](2-methyl-1-benzofuran-5-yl)methanone (78% and 20% inhibition at 0.1 and 0.01 mM, respectively) [Huang 2016]; N-(3-[[(2,5-dichlorothiophen-3-yl)methyl]amino]propyl)-N'-thiophen-3-ylurea [Koh 2014]; N-(3-[[(2-methyl-1-benzothiophen-3-yl)methyl]amino]propyl)-N'-thiophen-3-ylurea [Koh 2014]; N-(3-[[(3,5-dichlorophenyl)methyl]amino]propyl)-N'-(2-hydroxyphenyl)urea [Koh 2014]; N-(3-[[(3,5-dichlorophenyl)methyl]amino]propyl)-N'-(3-hydroxyphenyl)urea [Koh 2014]; N-(3-[[(3,5-dichlorophenyl)methyl]amino]propyl)-N'-phenylurea [Koh 2014]; N-(3-[[(3,5-dichlorophenyl)methyl]amino]propyl)-N'-thiophen-3-ylurea [Koh 2014]; N-(3-[[(3-chloro-5-methoxyphenyl)methyl]amino]propyl)-N'-phenylurea [Koh 2014]; N-(3-[[(3-chloro-5-methoxyphenyl)methyl]amino]propyl)-N'-thiophen-3-ylurea [Koh 2014]; N-(3-[[(3-cyanophenyl)methyl]amino]propyl)-N'-thiophen-3-ylurea [Koh 2014]; N-(3-[[(5-chloro-2-ethoxy-3-iodophenyl)methyl]amino]propyl)-N'-thiophen-3-ylurea [Koh 2014]; N-(3-[[(5-chloro-2-hydroxyphenyl)methyl]amino]propyl)-N'-thiophen-3-ylurea [Koh 2014]; N-[3-([[2-(benzyloxy)-5-chloro-3-(prop-2-en-1-yl)phenyl]methyl]amino)propyl]-N'-thiophen-3-ylurea [Koh 2014]; N-[3-([[5-chloro-2-hydroxy-3-(prop-2-en-1-yl)phenyl]methyl]amino)propyl]-N'-thiophen-3-ylurea [Koh 2014]; N-[3-[([5-chloro-3-(prop-2-en-1-yl)-2-[(prop-2-en-1-yl)oxy]phenyl]methyl)amino]propyl]-N'-thiophen-3-ylurea [Koh 2014]
IC50 in Trypanosoma brucei: 0.000008 mM for 2-([3-[(3,5-dichlorobenzyl)amino]propyl]amino)-4a,8a-dihydroquinolin-4(1H)-one (pH and temperature not specified in the publication) [Koh 2012]; 0.000013 mM for 2-([3-[(3,5-dibromo-2-ethoxybenzyl)amino]propyl]amino)quinolin-4(1H)-one (pH and temperature not specified in the publication) [Koh 2012]; 0.000043 mM for 4-[4-[(1H-benzimidazol-2-ylmethyl)amino]-6-(2-chloro-4-methoxyphenoxy)pyrimidin-2-yl]piperazin-2-one (pH and temperature not specified in the publication) [Koh 2012]; 0.000046 mM for N-(1H-benzimidazol-2-yl)-N'-(3,5-dichlorobenzyl)propane-1,3-diamine (pH and temperature not specified in the publication) [Koh 2012]; 0.000065 mM for 2-([3-[(3,5-dibromo-2-methoxybenzyl)amino]propyl]amino)quinolin-4(1H)-one (pH and temperature not specified in the publication) [Koh 2012]; 0.00005 mM for (S)-1-(5-chloro-1H-imidazo[4,5-b]pyridin-2-yl)-N-(3,5-dichlorobenzyl) piperidin-3-amine (pH and temperature not specified in the publication) [Huang 2016]; 0.00005 mM for (S)-1-(5-chloro-3H-imidazo[4,5-b]pyridin-2-yl)-N-(3,5-dichlorobenzyl) pyrrolidin-3-amine (pH and temperature not specified in the publication) [Huang 2016]; 0.00005 mM for N1-(5-chloro-1H-imidazo[4,5-b]pyridin-2-yl)-N2-[(3,5-dichlorophenyl)methyl]-N1-methylethane-1,2-diamine (pH and temperature not specified in the publication) [Huang 2016]; 0.00005 mM for 1-(3-(5-chloro-1H-imidazo[4,5-b]pyridin-2-yl)piperidin-1-yl)-2-(3,5-dichlorophenyl)ethanone (pH and temperature not specified in the publication) [Huang 2016]; 0.00005 mM for 1-(5-chloro-1H-imidazo[4,5-b]pyridin-2-yl)-N-(3,5-dichlorobenzyl)piperidin-3-amine (pH and temperature not specified in the publication) [Huang 2016]; 0.00005 mM for 3,5-dichloro-N-((1-(5-chloro-1H-imidazo[4,5-b]pyridin-2-yl)piperidin-3-yl)methyl)aniline (pH and temperature not specified in the publication) [Huang 2016]; 0.00005 mM for 3-(5-chloro-3H-imidazo [4,5-b] pyridin-2-yl)-N-(3,5-dichlorobenzyl)propan-1-amine (pH and temperature not specified in the publication) [Huang 2016]; 0.00005 mM for N1-(6-chloro-1H-benzo[d]imidazol-2-yl)-N2-(3,5-dichlorobenzyl)ethane-1,2-diamine (pH and temperature not specified in the publication) [Huang 2016]; 0.00006 mM for 1-(3-(5-chloro-1H-benzo[d]imidazol-2-yl) piperidin-1-yl)-2-(3,5-dichlorophenyl) ethanone (pH and temperature not specified in the publication) [Huang 2016]; 0.000085 mM for N1-(5-chloro-3H-imidazo[4,5-b]pyridin-2-yl)-N2-(3,5-dichlorobenzyl) ethane-1,2-diamine (pH and temperature not specified in the publication) [Huang 2016]
IC50 in Trypanosoma brucei: 0.000106 mM for (1R,3S)-3-(5-chloro-1H-imidazo[4,5-b]pyridin-2-yl)-N-(3,5-dichlorobenzyl) cyclohexanamine (pH and temperature not specified in the publication) [Huang 2016]; 0.000124 mM for 3-(5-chloro-1H-imidazo[4,5-b]pyridin-2-yl)-N-(3,5-dichlorobenzyl) cyclohexanamine (pH and temperature not specified in the publication) [Huang 2016]; 0.000138 mM for 1-(3-(5-chloro-6-fluoro-1H-benzo[d]imidazol-2-yl)piperidin-1-yl)-2-(3,5-dichlorophenyl)ethanone (pH and temperature not specified in the publication) [Huang 2016]; 0.000184 mM for 2-(3,5-dichlorophenyl)-1-(3-(5-fluoro-1H-benzo[d]imidazol-2-yl)piperidin-1-yl)ethanone (pH and temperature not specified in the publication) [Huang 2016]; 0.000192 mM for (R)-1-(5-chloro-1H-imidazo[4,5-b]pyridin-2-yl)-N-(3,5-dichlorobenzyl) piperidin-3-amine (pH and temperature not specified in the publication) [Huang 2016]; 0.000196 mM for (S)-5-chloro-2-(3-((3,5-dichlorobenzyl)oxy)piperidin-1-yl)-1H-imidazo[4,5-b]pyridine (pH and temperature not specified in the publication) [Huang 2016]; 0.000243 mM for 3-(6-chloro-1H-benzo[d]imidazol-2-yl)-N-(3,5-dichlorobenzyl) propan-1-amine (pH and temperature not specified in the publication) [Huang 2016]; 0.000288 mM for 1-(3-(1H-benzo[d]imidazol-2-yl)piperidin-1-yl)-2-(3,5-dichlorophenyl) ethanone (pH and temperature not specified in the publication) [Huang 2016]; 0.00058 mM for 3-(5-chloro-1H-benzo[d]imidazol-2-yl)-N-(3,5-dichlorobenzyl)cyclohexanamine (pH and temperature not specified in the publication) [Huang 2016]; 0.000682 mM for 1-(5-chloro-1H-imidazo[4,5-b]pyridin-2-yl)-N-(3,5-dichlorobenzyl)azepan-3-amine (pH and temperature not specified in the publication) [Huang 2016]; 0.000696 mM for (R)-1-(5-chloro-3H-imidazo[4,5-b]pyridin-2-yl)-N-(3,5-dichlorobenzyl) pyrrolidin-3-amine (pH and temperature not specified in the publication) [Huang 2016]; 0.000812 mM for 1-(3-(5,6-dichloro-1H-benzo[d]imidazol-2-yl)piperidin-1-yl)-2-(3,5-dichlorophenyl)ethanone (pH and temperature not specified in the publication) [Huang 2016]; 0.000926 mM for 1-(3-(4-chloro-1H-benzo[d]imidazol-2-yl)piperidin-1-yl)-2-(3,5-dichlorophenyl) ethanone (pH and temperature not specified in the publication) [Huang 2016]; 0.001054 mM for 2-((5-chloro-1H-imidazo[4,5-b]pyridin-2-yl)thio)-N-(3,5-dichlorobenzyl) ethanamine (pH and temperature not specified in the publication) [Huang 2016]; 0.002166 mM for 1-(5-chloro-1H-imidazo[4,5-b]pyridin-2-yl)-N-(3,5-dichlorobenzyl)azetidin-3-amine (pH and temperature not specified in the publication) [Huang 2016]

References:
[Jakubowski 1993] Jakubowski, H.; Goldman, E. Synthesis of homocysteine thiolactone by methionyl-tRNA synthetase in cultured mammalian cells (1993), FEBS Lett., 317, 237-240.
[Deniziak 2001] Deniziak, M.A.; Barciszewski, J. Methionyl-tRNA synthetase (2001), Acta Biochim. Pol., 48, 337-350.
[Kaminska 2001] Kaminska, M.; Shalak, V.; Mirande, M. The appended C-domain of human methionyl-tRNA synthetase has a tRNA-sequestering function (2001), Biochemistry, 40, 14309-14316.
[Crepin 2002] Crepin, T.; Schmitt, E.; Blanquet, S.; Mechulam, Y. Structure and function of the C-terminal domain of methionyl-tRNA synthetase (2002), Biochemistry, 41, 13003-13011.
[Lee 2001a] Lee, J.; Kang, S.U.; Kim, S.Y.; Kim, S.E.; Kang, M.K.; Jo, Y.J.; Kim, S. Ester and hydroxamate analogues of methionyl and isoleucyl adenylates as inhibitors of methionyl-tRNA and isoleucyl-tRNA synthetases (2001), Bioorg. Med. Chem. Lett., 11, 961-964.
[Lee 2001b] Lee, J.; Kang, S.U.; Kim, S.Y.; Kim, S.E.; Job, Y.J.; Kim, S. Vanilloid and isovanilloid analogues as inhibitors of methionyl-tRNA and isoleucyl-tRNA synthetases (2001), Bioorg. Med. Chem. Lett., 11, 965-968.
[Kim 1998] Kim, S.; Jo, Y.J.; Lee, S.H.; Motegi, H.; Shiba, K.; Sassanfar, M.; Martinis, S.A. Biochemical and phylogenetic analyses of methionyl-tRNA synthetase isolated from a pathogenic microorganism, Mycobacterium tuberculosis (1998), FEBS Lett., 427, 259-262.
[Jo 1999] Jo, Y.J.; Lee, S.W.; Jo, M.K.; Lee, J.W.; Kang, M.K.; Yoon, J.H.; Kim, S. Methionine analogue probes functionally important residues in active site of methionyl-tRNA synthetase (1999), J. Biochem. Mol. Biol., 32, 547-553.
[Ko 2000] Ko, Y.G.; Kang, Y.S.; Kim, E.K.; Park, S.G.; Kim, S. Nucleolar localization of human methionyl-tRNA synthetase and its role in ribosomal RNA synthesis (2000), J. Cell Biol., 149, 567-574.
[Mechulam 1999] Mechulam, Y.; Schmitt, E.; Maveyraud, L.; Zelwer, C.; Nureki, O.; Yokoyama, S.; Konno, M.; Blanquet, S. Crystal structure of Escherichia coli methionyl-tRNA synthetase highlights species-specific features (1999), J. Mol. Biol., 294, 1287-1297.
[Serre 2001] Serre, L.; Verdon, G.; Choinowski, T.; Hervouet, N.; Risler, J.L.; Zelwer, C. How methionyl-tRNA synthetase creates its amino acid recognition pocket upon L-methionine binding (2001), J. Mol. Biol., 306, 863-876.
[Crepin 2003] Crepin, T.; Schmitt, E.; Mechulam, Y.; Sampson, P.B.; Vaughan, M.D.; Honek, J.F.; Blanquet, S. Use of analogues of methionine and methionyl adenylate to sample conformational changes during catalysis in Escherichia coli methionyl-tRNA synthetase (2003), J. Mol. Biol., 332, 59-72.
[Kiick 2000] Kiick, K.L.; Tirrell, D.A. Protein Engineering by In Vivo Incorporation of Non-Natural Amino Acids: Control of Incorporation of Methionine Analogues by Methionyl-tRNA Synthetase (2000), Tetrahedron, 56, 9487-9493.
[Spencer 2004] Spencer, A.C.; Heck, A.; Takeuchi, N.; Watanabe, K.; Spremulli, L.L. Characterization of the human mitochondrial methionyl-tRNA synthetase (2004), Biochemistry, 43, 9743-9754.
[Yoo 2007] Yoo, T.H.; Tirrell, D.A. High-throughput screening for methionyl-tRNA synthetases that enable residue-specific incorporation of noncanonical amino acids into recombinant proteins in bacterial cells (2007), Angew. Chem., 46, 5340-5343.
[Kim 2006] Kim, S.Y.; Lee, Y.S.; Kang, T.; Kim, S.; Lee, J. Pharmacophore-based virtual screening: the discovery of novel methionyl-tRNA synthetase inhibitors (2006), Bioorg. Med. Chem. Lett., 16, 4898-4907.
[Link 2006] Link, A.J.; Vink, M.K.; Agard, N.J.; Prescher, J.A.; Bertozzi, C.R.; Tirrell, D.A. Discovery of aminoacyl-tRNA synthetase activity through cell-surface display of noncanonical amino acids (2006), Proc. Natl. Acad. Sci. USA, 103, 10180-10185.
[Ghosh 2007] Ghosh, A.; Vishveshwara, S. A study of communication pathways in methionyl-tRNA synthetase by molecular dynamics simulations and structure network analysis (2007), Proc. Natl. Acad. Sci. USA, 104, 15711-15716.
[Green 2009] Green, L.; Bullard, J.; Ribble, W.; Dean, F.; Ayers, D.; Ochsner, U.; Janjic, N.; Jarvis, T. Inhibition of methionyl-tRNA synthetase by REP8839 and effects of resistance mutations on enzyme activity (2009), Antimicrob. Agents Chemother., 53, 86-94.
[Critchley 2009] Critchley, I.A.; Green, L.S.; Young, C.L.; Bullard, J.M.; Evans, R.J.; Price, M.; Jarvis, T.C.; Guiles, J.W.; Janjic, N.; Ochsner, U.A. Spectrum of activity and mode of action of REP3123, a new antibiotic to treat Clostridium difficile infections (2009), J. Antimicrob. Chemother., 63, 954-963.
[Schmitt 2009] Schmitt, E.; Tanrikulu, I.C.; Yoo, T.H.; Panvert, M.; Tirrell, D.A.; Mechulam, Y. Switching from an induced-fit to a lock-and-key mechanism in an aminoacyl-tRNA synthetase with modified specificity (2009), J. Mol. Biol., 394, 843-851.
[Shibata 2011] Shibata, S.; Gillespie, J.R.; Kelley, A.M.; Napuli, A.J.; Zhang, Z.; Kovzun, K.V.; Pefley, R.M.; Lam, J.; Zucker, F.H.; Van Voorhis, W.C.; Merritt, E.A.; Hol, W.G.; Verlinde, C.L.; Fan, E.; Buckner, F.S. Selective inhibitors of methionyl-tRNA synthetase have potent activity against Trypanosoma brucei infection in mice (2011), Antimicrob. Agents Chemother., 55, 1982-1989.
[Casina 2011] Casina, V.C.; Lobashevsky, A.A.; McKinney, W.E.; Brown, C.L.; Alexander, R.W. Role for a conserved structural motif in assembly of a class I aminoacyl-tRNA synthetase active site (2011), Biochemistry, 50, 763-769.
[van Meel 2013] van Meel, E.; Wegner, D.J.; Cliften, P.; Willing, M.C.; White, F.V.; Kornfeld, S.; Cole, F.S. Rare recessive loss-of-function methionyl-tRNA synthetase mutations presenting as a multi-organ phenotype (2013), BMC Med. Genet., 14, 106.
[Kwon 2011] Kwon, N.H.; Kang, T.; Lee, J.Y.; Kim, H.H.; Kim, H.R.; Hong, J.; Oh, Y.S.; Han, J.M.; Ku, M.J.; Lee, S.Y.; Kim, S. Dual role of methionyl-tRNA synthetase in the regulation of translation and tumor suppressor activity of aminoacyl-tRNA synthetase-interacting multifunctional protein-3 (2011), Proc. Natl. Acad. Sci. USA, 108, 19635-19640.
[Jones 2011] Jones, T.E.; Alexander, R.W.; Pan, T. Misacylation of specific nonmethionyl tRNAs by a bacterial methionyl-tRNA synthetase (2011), Proc. Natl. Acad. Sci. USA, 108, 6933-6938.
[Ngo 2013] Ngo, J.T.; Schuman, E.M.; Tirrell, D.A. Mutant methionyl-tRNA synthetase from bacteria enables site-selective N-terminal labeling of proteins expressed in mammalian cells (2013), Proc. Natl. Acad. Sci. USA, 110, 4992-4997.
[Koh 2012] Koh, C.Y.; Kim, J.E.; Shibata, S.; Ranade, R.M.; Yu, M.; Liu, J.; Gillespie, J.R.; Buckner, F.S.; Verlinde, C.L.; Fan, E.; Hol, W.G. Distinct states of methionyl-tRNA synthetase indicate inhibitor binding by conformational selection (2012), Structure, 20, 1681-1691.
[Kim 2017] Kim, E.Y.; Jung, J.Y.; Kim, A.; Kim, K.; Chang, Y.S. Methionyl-tRNA synthetase overexpression is associated with poor clinical outcomes in non-small cell lung cancer (2017), BMC Cancer, 17, 467 .
[Huang 2016] Huang, W.; Zhang, Z.; Barros-Alvarez, X.; Koh, C.Y.; Ranade, R.M.; Gillespie, J.R.; Creason, S.A.; Shibata, S.; Verlinde, C.L.M.J.; Hol, W.G.J.; Buckner, F.S.; Fan, E. Structure-guided design of novel Trypanosoma brucei methionyl-tRNA synthetase inhibitors (2016), Eur. J. Med. Chem., 124, 1081-1092 .
[Lee 2014] Lee, J.Y.; Kim, D.G.; Kim, B.G.; Yang, W.S.; Hong, J.; Kang, T.; Oh, Y.S.; Kim, K.R.; Han, B.W.; Hwang, B.J.; Kang, B.S.; Kang, M.S.; Kim, M.H.; Kwon, N.H.; Kim, S. Promiscuous methionyl-tRNA synthetase mediates adaptive mistranslation to protect cells against oxidative stress (2014), J. Cell Sci., 127, 4234-4245 .
[Bharathkumar 2015] Bharathkumar, H.; Mohan, C.D.; Rangappa, S.; Kang, T.; Keerthy, H.K.; Fuchs, J.E.; Kwon, N.H.; Bender, A.; Kim, S.; Basappa, S.; Rangappa, K.S. Screening of quinoline, 1,3-benzoxazine, and 1,3-oxazine-based small molecules against isolated methionyl-tRNA synthetase and A549 and HCT116 cancer cells including an in silico binding mode analysis (2015), Org. Biomol. Chem., 13, 9381-9387 .
[Koh 2014] Koh, C.Y.; Kim, J.E.; Wetzel, A.B.; de van der Schueren, W.J.; Shibata, S.; Ranade, R.M.; Liu, J.; Zhang, Z.; Gillespie, J.R.; Buckner, F.S.; Verlinde, C.L.; Fan, E.; Hol, W.G. Structures of Trypanosoma brucei methionyl-tRNA synthetase with urea-based inhibitors provide guidance for drug design against sleeping sickness (2014), PLoS Negl. Trop. Dis., 8, e2775 .